EC 4.1.1.1: pyruvate decarboxylase

Other names: 2-oxo-acid carboxy-lyase; alpha-carboxylase; alpha-ketoacid carboxylase; pyruvic decarboxylase
Class: Lyases (EC 4.-.-.-) > Carbon-carbon lyases (EC 4.1.-.-) > Carboxy-lyases (EC 4.1.1.-)
Reaction catalysed:
- a 2-oxocarboxylate + H(+) = an aldehyde + CO2
Rhea reactions: a 2-oxocarboxylate + H(+) = an aldehyde + CO2 (RHEA:11628); pyruvate + H(+) = acetaldehyde + CO2 (RHEA:45484)
Comments:
- Also catalyzes acyloin formation.
Cofactors recorded on its proteins: thiamine diphosphate (33), a metal cation (21), Mg(2+) (12)
Pathways recorded on its proteins:
- Carbohydrate metabolism; pyruvate metabolism (1)

Swiss-Prot proteins (33 in 19 organisms):
- Arabidopsis thaliana (Mouse-ear cress): PDC1 (O82647), PDC2 (Q9FFT4), PDC3 (Q9M039), PDC4 (Q9M040)
- Aspergillus fumigatus (strain ATCC MYA-4609 / CBS 101355 / FGSC A1100 / Af293) (Neosartorya fumigata): pdcA (Q4WXX9)
- Aspergillus nidulans (strain FGSC A4 / ATCC 38163 / CBS 112.46 / NRRL 194 / M139) (Emericella nidulans): pdcA (P87208)
- Aspergillus oryzae (strain ATCC 42149 / RIB 40) (Yellow koji mold): pdcA (Q2UKV4)
- Aspergillus parasiticus: pdcA (P51844)
- Aspergillus terreus (strain NIH 2624 / FGSC A1156): pdcA (Q0CNV1)
- Candida albicans (strain SC5314 / ATCC MYA-2876) (Yeast): PDC11 (P83779)
- Candida glabrata (strain ATCC 2001 / BCRC 20586 / JCM 3761 / NBRC 0622 / NRRL Y-65 / CBS 138) (Yeast) (Nakaseomyces glabratus): PDC1 (Q6FJA3)
- Hanseniaspora uvarum (Yeast) (Kloeckera apiculata): PDC (P34734)
- Kluyveromyces lactis (strain ATCC 8585 / CBS 2359 / DSM 70799 / NBRC 1267 / NRRL Y-1140 / WM37) (Yeast) (Candida sphaerica): PDC1 (Q12629)
- Kluyveromyces marxianus (Yeast) (Candida kefyr): PDC1 (P33149)
- Neurospora crassa (strain ATCC 24698 / 74-OR23-1A / CBS 708.71 / DSM 1257 / FGSC 987): cfp (P33287)
- Nicotiana tabacum (Common tobacco): PDC1 (P51845), PDC2 (P51846)
- Oryza sativa subsp. indica (Rice): PDC1 (A2Y5L9), PDC2 (A2XFI3), PDC3 (A2YQ76)
- Oryza sativa subsp. japonica (Rice): PDC1 (Q0DHF6), PDC2 (Q10MW3), PDC3 (Q0D3D2)
- Pisum sativum (Garden pea) (Lathyrus oleraceus): PDC1 (P51850), PDC2 (P51851)
- Schizosaccharomyces pombe (strain 972 / ATCC 24843) (Fission yeast): SPAC13A11.06 (Q09737), pdc101 (Q92345), SPAC186.09 (Q9P7P6), SPAC3G9.11c (O42873)
- Zea mays (Maize): PDC1 (P28516), PDC2 (Q05326), PDC3 (Q05327)
- Zymomonas mobilis subsp. mobilis (strain ATCC 31821 / ZM4 / CP4): pdc (P06672)
